Relations of Homo sapiens TERF2 in Comparative Toxicogenomics Database, through Pathway Commons
This database curates links between chemicals and genes. Its gene-to-gene pairs are inferred by rule, often only because both genes are linked to the same chemical, so the cited papers may not show a direct effect.

TERF2 has its expression controlled by PPARA [PMID 19710929].
TERF2 is affected by (+)-catechin [PMID 24763279]; 2,2',4,4',5,5'-hexachlorobiphenyl [PMID 26330309]; 2-methylcholine [PMID 21179406]; 3,3',4,4',5-pentachlorobiphenyl [PMID 26330309]; 5-fluorouracil [PMID 15585135, 16803524]; Arsenic [PMID 25460668]; Arsenic Trioxide [PMID 15904916]; FR900359 [PMID 37730182]; Lactic Acid [PMID 30851411]; all-trans-retinoic acid [PMID 26330309]; aristolochic acid A [PMID 33212167]; cadmium atom [PMID 35301059]; cisplatin [PMID 21858171]; copper(II) sulfate [PMID 19549813]; dimethyl sulfoxide [PMID 26330309]; doxorubicin [PMID 29803840]; formaldehyde [PMID 20655997]; ivermectin [PMID 32959892]; lead(0) [PMID 19921347]; phenol [PMID 17547211]; phorbol 13-acetate 12-myristate [PMID 26330309]; pirinixic acid [PMID 19710929]; piroxicam [PMID 21858171]; valproic acid [PMID 23179753, 24935251, 27188386]; vanadyl sulfate [PMID 16330358].